POL32 (SGD:S000003804)
Organism: Saccharomyces cerevisiae S288C
Type: Gene Ontology causal activity model

Annotated activities:
- POL32 has DNA-directed DNA polymerase activity [PMID 18635534]
- POL32 has H3-H4 histone complex chaperone activity [PMID 38713623]
- POL32 acts in double-strand break repair via break-induced replication [PMID 17671506]
- POL32 acts in base-excision repair [PMID 9745046]
- POL32 acts in DNA replication, removal of RNA primer [PMID 16837458]
- POL32 acts in RNA-templated DNA biosynthetic process [PMID 17429354]
- POL32 acts in nucleotide-excision repair [PMID 9745046]
- POL32 acts in lagging strand elongation [PMID 9745046]
- POL32 acts in DNA amplification [PMID 23271978]
- POL32 acts in leading strand elongation [PMID 9745046]
Other statements:
- POL32 (contributes to DNA-directed DNA polymerase activity) [PMID 9745046]
- POL32 (contributes to single-stranded DNA 3'-5' DNA exonuclease activity) [PMID 9745046]
- POL32 (located in nucleus) [PMID 11914276]
- POL32 (part of delta DNA polymerase complex) [PMID 9745046]